Urea degradation in Azobacteroides pseudotrichonymphae genomovar. CFP2

Class: Nitrogen metabolism

Sub-pathway: CO(2) and NH(3) from urea (urease route)
Step 1 of 1: Urease subunit alpha, gene ureC (CFPG_227), UniProt B6YQL8, EC 3.5.1.5
  urea + 2 H2O + H(+) = hydrogencarbonate + 2 NH4(+) [RHEA:20557]
  Cofactors: Ni cation
  Location: Cytoplasm
  Evidence for the pathway: by sequence model
